Text mining of the figure suggests these Homo sapiens genes: MFAP1, S100A6, PURB, PURA, CALR, BRAP, SHMT1, PFAS, ATIC

Caption: High-level overview of relevant metabolic pathways of C. glutamicum for the production of l-histidine. The central carbon metabolism (blue), one carbon metabolism (green), purine biosynthesis (red), and l-histidine biosynthesis (yellow) are shown. Abbreviations: 5′-ProFAR, 1-(5-phosphoribosyl)-5-[(5-phosphoribosylamino)methylideneamino] imidazole-4 carboxamide; α-KG, α-ketoglutarate; ADP, adenosine diphosphate; AdSucc, adenylosuccinate; AICAR, 1-(5′-phosphoribosyl)-5-amino-4-imidazolecarboxamide; AIR, 5-aminoimidazole ribotide; AMP, adenosine monophosphate; asp; l-aspartate; ATP, adenosine triphosphate; fTHF, 10-formyltetrahydrofolate; FAICAR, 5-formamidoimidazole-4-carboxamide ribotide; FGAM, 5′phosphoribosylformylglycineamidine; FGAR, phosphoribosyl-N-formylglycineamide; fum, fumarate; GAR, glycineamide ribonucleotide; GCV, glycine cleavage system; gln, L-glutamine; glu, l-glutamate; HisA, 5′ProFAR isomerase; HisB, imidazoleglycerol phosphate dehydratase; HisC, histidinol phosphate aminotransferase; HisD, histidinol dehydrogenase; HisE, phosphoribosyl-ATP pyrophosphatase; HisF, synthase subunit of IGP synthase; HisG, ATP phosphoribosyltransferase; HisH, glutaminase subunit of IGP synthase; HisI, phosphoribosyl-AMP cyclohydrolase; HisN, histidinol-phosphate phosphatase; Hol-P, l-histidinol phosphate; IAP, imidazole-acetole phosphate; IGP, imidazole-glycerol phosphate; IMP, inosine monophosphate; mTHF, 5,10- methylenetetrahydrofolate; N5-CAIR, 5′-phosphoribosyl-4-carboxy-5-aminoimidazole; NAD+/NADH, oxidized/reduced nicotine amide dinucleotide; Pi/PPi, inorganic phosphate/diphosphate; Pgm, phosphoglucomutase; PR-AMP, phosphoribosyl-AMP; PR-ATP, phosphoribosyl-ATP; PRFAR, 5-[(5-phospho-1-deoxyribulos-1-ylamino)methylideneamino]-1-(5-phosphoribosyl) imidazole-4-carboxamid; PRPP, phosphoribosyl pyrophosphate; PurA, adenylosuccinate synthase; PurB, adenylosuccinate lyase; PurC, phosphoribosylaminoimidazole- succinocarboxamide synthase; PurD, PRA-glycine ligase; PPP, pentose phosphate pathway; PurE, phosphoribosylaminoimidazole mutase; PurF, amidophosphoribosyltransferase; PurH, bifunctional AICAR formyltransferase/IMP cyclohydrolase; PurK, phosphoribosylaminoimidazole carboxylase; PurL, phosphoribosylformylglycinamide synthase; PurM, phosphoribosylformylglycinamidine cycloligase; PurN, phosphoribosylglycinamide formyltransferase; R5P, ribose 5-phosphate; SAICAR, phosphoribosyl-aminoimidazolesuccinocarboxamide; SHMT, serine hydroxymethyltransferase; TCA, tricarboxylic acid cycle; THF, tetrahydrofolate.
Paper: Streamlining the Analysis of Dynamic 13C-Labeling Patterns for the Metabolic Engineering of Corynebacterium glutamicum as l-Histidine Production Host. André Feith, et al. Metabolites. 2020 Nov;10(11):458. PMC7696456, Figure 1
Pathway figure: High-level overview of relevant metabolic pathways of C
